Neuroinflammation as the Underlying Mechanism of Postoperative Cognitive Dysfunction and Therapeutic Strategies
Neuroinflammation as the Underlying Mechanism of Postoperative Cognitive Dysfunction and Therapeutic Strategies. Zhichao Li, et al. Front Cell Neurosci. 2022;16:843069. PMC8995749, F1

Surgical trauma stimulates the peripheral inflammatory response and immune activation. Injury-related pattern molecules dominated by HMGB1 recruit and activate peripheral immune cells and also promote the synthesis and release of a variety of inflammatory factors. Many inflammatory factors can be positively fed back to the secretion pathway for HMGB1 to induce and maintain the peripheral inflammatory response. Peripheral inflammation can spread to the central nervous system through several pathways [(1) Periventricular area; (2) Specific transporter; (3) TNF-α; (4) Homoreceptor; (5) Vagal nerve; and (6) Gut-brain axis], leading to central neuroinflammation and ultimately cognitive dysfunction. The two-way communication between the gut microbiome and the brain, termed the “gut-brain axis,” is involved in brain function and cognitive regulation.
